RHEA:64732: (4Z,7Z,10Z,13Z,16Z,19Z)-docosahexaenoate + O2 = (11S)-hydroperoxy-(4Z,7Z,9E,13Z,16Z,19Z)-docosahexaenoate

Participants:
- (4Z,7Z,10Z,13Z,16Z,19Z)-docosahexaenoate: CHEBI:77016; formula C22H31O2, charge -1; SMILES CC/C=C\C/C=C\C/C=C\C/C=C\C/C=C\C/C=C\CCC(=O)[O-]
- O2 [dioxygen]: CHEBI:15379; formula O2, charge 0; SMILES O=O
- (11S)-hydroperoxy-(4Z,7Z,9E,13Z,16Z,19Z)-docosahexaenoate [11S-hydroperoxy-(4Z,7Z,9E,13Z,16Z,19Z)-docosahexaenoate(1−)]: CHEBI:156131; formula C22H31O4, charge -1; SMILES CC/C=C\C/C=C\C/C=C\C[C@@H](/C=C/C=C\C/C=C\CCC(=O)[O-])OO
Reaction SMILES (left to right): CC/C=C\C/C=C\C/C=C\C/C=C\C/C=C\C/C=C\CCC(=O)[O-].O=O>>CC/C=C\C/C=C\C/C=C\C[C@@H](/C=C/C=C\C/C=C\CCC(=O)[O-])OO
Status: approved, chemically balanced.

Enzymes curated in Swiss-Prot (7 proteins, 7 organisms):
- Homo sapiens (Human): ALOX15, Polyunsaturated fatty acid lipoxygenase ALOX15 (P16050; physiological direction left-to-right; experimental; PMID:32404334)
- Bos taurus (Bovine): ALOX15, Polyunsaturated fatty acid lipoxygenase ALOX15 (P27479; physiological direction left-to-right; by similarity)
- Mus musculus (Mouse): Alox15, Polyunsaturated fatty acid lipoxygenase ALOX15 (P39654; physiological direction left-to-right; by similarity)
- Oryctolagus cuniculus (Rabbit): ALOX15, Polyunsaturated fatty acid lipoxygenase ALOX15 (P12530; physiological direction left-to-right; by similarity)
- Pongo abelii (Sumatran orangutan) (Pongo pygmaeus abelii): ALOX15, Polyunsaturated fatty acid lipoxygenase ALOX15 (Q5RBE8; physiological direction left-to-right; by similarity)
- Rattus norvegicus (Rat): Alox15, Polyunsaturated fatty acid lipoxygenase ALOX15 (Q02759; physiological direction left-to-right; by similarity)
- Sus scrofa (Pig): ALOX15, Polyunsaturated fatty acid lipoxygenase ALOX15 (P16469; physiological direction left-to-right; by similarity)

Literature: PMID:32404334
